FSCN1 (Homo sapiens): relations recorded in Comparative Toxicogenomics Database
This database curates links between chemicals and genes. Its gene-to-gene pairs are inferred by rule, often only because both genes are linked to the same chemical, so the cited papers may not show a direct effect.

FSCN1 controls expression of IL6 [PMID 22102721]; TNF [PMID 22102721].
FSCN1 has its expression controlled by FGF2 [PMID 37664457]; NAT10 [PMID 35877022]; TGFB1 [PMID 30165855].
FSCN1 has its state changed by ABCC1 [PMID 12018890, 23052202, 26598702]; AQP9 [PMID 15336539, 16968895, 19100828, 23563754, 25953102, 26598702]; CSF3 [PMID 22940758, 26598702]; FLOT1 [PMID 22669515, 25895662]; FLOT2 [PMID 22669515, 25895662]; OGA; SLC2A1 [PMID 17064664, 26598702].
FSCN1 is affected by (-)-demecolcine [PMID 23649840]; 1-chloro-2,4-dinitrobenzene; 17beta-estradiol [PMID 17404688, 19167446, 30165855]; 2,3,7,8-tetrachlorodibenzodioxine [PMID 15652763, 21632981]; 2-naphthylamine [PMID 18247414]; 4,4'-sulfonyldiphenol [PMID 34186270]; 5-aza-2'-deoxycytidine [PMID 17630775]; ATP [PMID 29733962]; Arsenic Trioxide [PMID 15070760, 15761015, 20458559, 26598702]; BKM120 [PMID 36139627]; Bisphenol B [PMID 34186270]; CD437 [PMID 12958071]; Enterolactone [PMID 19167446]; FR900359 [PMID 37730182]; Nicotine [PMID 18247414]; Silver [PMID 27131904, 28959546]; Vincristine [PMID 23649840]; aldehyde [PMID 25014914]; all-trans-retinoic acid [PMID 15894607, 17218384, 33167477]; aristolochic acid A [PMID 33212167]; benzo[a]pyrene [PMID 18247414, 27901495]; beta-naphthoflavone [PMID 32858204]; bisphenol A [PMID 21786754, 23146750, 30816183, 30903817, 34186270, 37567409]; butanal [PMID 26079696]; cadmium dichloride [PMID 24527689].
FSCN1 is affected by chloropicrin [PMID 26352163]; cisplatin [PMID 27392435, 27594783]; cobalt dichloride [PMID 19320972]; coumestrol [PMID 19167446]; cyclophosphamide [PMID 17403535]; cyclosporin A [PMID 20106945, 21632981, 25562108, 27989131]; diazinon [PMID 22964155]; dicrotophos [PMID 28302478]; doxorubicin [PMID 29803840]; enzyme inhibitor [PMID 23301498]; ivermectin [PMID 32959892]; ketoconazole [PMID 36621641]; methotrexate [PMID 24736981]; niclosamide [PMID 29733962]; pentanal [PMID 26079696]; perfluorooctanoic acid [PMID 22609092, 26879310]; pioglitazone [PMID 30031879]; progesterone [PMID 17404688]; propanal [PMID 26079696]; quartz [PMID 27917503]; quinoline [PMID 18645022]; ribonucleotide; silicon dioxide [PMID 25895662, 27917503]; sodium arsenite [PMID 34032870]; sotorasib [PMID 36139627].
FSCN1 is affected by tebuconazole [PMID 30458266]; trametinib [PMID 36139627]; trichostatin A [PMID 28542535]; troglitazone [PMID 19140230]; tunicamycin [PMID 22378314, 29453283]; urethane [PMID 28818685]; valproic acid [PMID 15901671, 17292431, 23179753, 24935251, 25979313, 28001369 and 1 more]; zinc sulfate [PMID 25162517]; zoledronic acid [PMID 20977926].